# CHUK-HSP90-IKBKB-TOMM70 complex

Organism: Homo sapiens
Source: CORUM
Cell line: HEK293T cells
Purification: coimmunoprecipitation
Reference: PMID 20628368

It was found that Tom70 could immunoprecipitate IKK complex in the presence of Hsp90. Hsp90 binds strongly to and delivers IKK complex to Tom70, thus resulting in the activation of IKK and NF-kappaB. Since the authors did not specify HSP90, we used HSP90AA1.

Subunits (4):
- CHUK (component of inhibitor of nuclear factor kappa B kinase complex): Inhibitor of nuclear factor kappa-B kinase subunit alpha
- HSP90AA1 (heat shock protein 90 alpha family class A member 1): Heat shock protein HSP 90-alpha
- IKBKB (inhibitor of nuclear factor kappa B kinase subunit beta): Inhibitor of nuclear factor kappa-B kinase subunit beta
- TOMM70 (translocase of outer mitochondrial membrane 70): Mitochondrial import receptor subunit TOM70

Synonyms: HSP90-IKKA-IKKB-TOMM70 complex
Functions: mitochondrial outer membrane; viral process; antiviral innate immune response
